Gallopamil
Mus musculus, Comparative Toxicogenomics Database, MeSH D005711

Effects on cell and tissue processes:
- Gallopamil inhibits the reaction [Glucose results in increased apoptotic process], in Insulin-Secreting Cells, Cells, Cultured (PMID 9837930)
